MNXR190780: CDP-2-O-(3'-hydroxy)geranyl-3-O-geranyl-sn-glycerol synthase

Reaction: CTP + 2-O-(3'-hydroxy)geranyl-3-O-geranyl-sn-glycerol = diphosphate + CDP-2-O-(3'-hydroxy)geranyl-3-O-geranyl-sn-glycerol
Not balanced or not checked.

The same reaction in each source database:
- BiGG CDGGGS2: Diphosphate + CDP-2-O-(3'-hydroxy)geranyl-3-O-geranyl-sn-glycerol = CTP C9H12N3O14P3 + H+ + 2-O-(3'-hydroxy)geranyl-3-O-geranyl-sn-glycerol
- ModelSEED rxn10457 (CDP-2-O-(3'-hydroxy)geranyl-3-O-geranyl-sn-glycerol synthase; CDGGGS2): CTP + 2-O-(3'-hydroxy)geranyl-3-O-geranyl-sn-glycerol = PPi + CDP-2-O-(3'-hydroxy)geranyl-3-O-geranyl-sn-glycerol
